Possible Homo sapiens genes, matched automatically to the figure's text: CD4, SLC2A1, HLA-DRA, HLA-DRB1, HLA-DRB3, HLA-DRB4, HLA-DRB5, CD38, PDCD1, RPL17, SNCA, SPATA2

Caption: Model illustrating metabolic exhaustion of CD4 + T cells in HIV-infected individuals. Activation of CD4 + T cells is maintained by increased cell surface Glut1 expression and glycolysis. We propose a model whereby CD4 + T cells have a low energy reserve and therefore, prolonged activation results in metabolic exhaustion and cell death. PPP, pentose phosphate pathway.
Paper: Glucose Metabolism in T Cells and Monocytes: New Perspectives in HIV Pathogenesis. Clovis S. Palmer, et al. EBioMedicine. 2016 Apr;6:31-41. PMC4856752, F1
Pathway figure: Model illustrating metabolic exhaustion of CD4 + T cells in HIV-infected individuals
